Chorismate biosynthesis in Helicobacter pylori (strain ATCC 700392 / 26695) (Campylobacter pylori)

Class: Metabolic intermediate biosynthesis

Sub-pathway: chorismate from D-erythrose 4-phosphate and phosphoenolpyruvate
Step 2 of 7: 3-dehydroquinate synthase, gene aroB (HP_0283), UniProt P56081, EC 4.2.3.4
  7-phospho-2-dehydro-3-deoxy-D-arabino-heptonate = 3-dehydroquinate + phosphate [RHEA:21968] PMID:18503755
  Cofactors: NAD(+), Co(2+), Zn(2+)
  Location: Cytoplasm
  Function: Catalyzes the conversion of 3-deoxy-D-arabino-heptulosonate 7-phosphate (DAHP) to dehydroquinate (DHQ).
  Evidence for the pathway: by sequence model
Step 3 of 7: 3-dehydroquinate dehydratase, gene aroQ (HP_1038), UniProt Q48255, EC 4.2.1.10
  3-dehydroquinate = 3-dehydroshikimate + H2O [RHEA:21096]
Step 4 of 7: Shikimate dehydrogenase (NADP(+)), gene aroE (HP_1249), UniProt P56119, EC 1.1.1.25
  shikimate + NADP(+) = 3-dehydroshikimate + NADPH + H(+) [RHEA:17737]
  Evidence for the pathway: by sequence model
Step 5 of 7: Shikimate kinase, gene aroK (HP_0157), UniProt P56073, EC 2.7.1.71
  shikimate + ATP = 3-phosphoshikimate + ADP + H(+) [RHEA:13121] PMID:16291688
  Cofactors: Mg(2+)
  Location: Cytoplasm
Step 6 of 7: 3-phosphoshikimate 1-carboxyvinyltransferase, gene aroA (HP_0401), UniProt P56197, EC 2.5.1.19
  3-phosphoshikimate + phosphoenolpyruvate => 5-O-(1-carboxyvinyl)-3-phosphoshikimate + phosphate [RHEA:21256]
  Location: Cytoplasm
  Function: Catalyzes the transfer of the enolpyruvyl moiety of phosphoenolpyruvate (PEP) to the 5-hydroxyl of shikimate-3-phosphate (S3P) to produce enolpyruvyl shikimate-3-phosphate and inorganic phosphate.
  Evidence for the pathway: by sequence model
Step 7 of 7: Chorismate synthase, gene aroC (HP_0663), UniProt P56122, EC 4.2.3.5
  5-O-(1-carboxyvinyl)-3-phosphoshikimate = chorismate + phosphate [RHEA:21020]
  Cofactors: FMNH2
  Function: Catalyzes the anti-1,4-elimination of the C-3 phosphate and the C-6 proR hydrogen from 5-enolpyruvylshikimate-3-phosphate (EPSP) to yield chorismate, which is the branch point compound that serves as the starting substrate for the three terminal pathways of aromatic amino acid biosynthesis. This reaction introduces a second double bond into the aromatic ring system.
  Evidence for the pathway: by sequence model
